Thiamine diphosphate biosynthesis: steps and enzymes across species

Class: Cofactor biosynthesis. Curated in 770 organisms.

Members:
- Phosphomethylpyrimidine synthase (EC 4.1.99.17), 423 proteins: 5-amino-1-(5-phospho-beta-D-ribosyl)imidazole + S-adenosyl-L-methionine = 4-amino-2-methyl-5-(phosphooxymethyl)pyrimidine + CO + 5'-deoxyadenosine + formate + L-methionine + 3 H(+)
- Thiazole synthase (EC 2.8.1.10), 394 proteins: [ThiS sulfur-carrier protein]-C-terminal-Gly-aminoethanethioate + 2-iminoacetate + 1-deoxy-D-xylulose 5-phosphate = [ThiS sulfur-carrier protein]-C-terminal Gly-Gly + 2-[(2R,5Z)-2-carboxy-4-methylthiazol-5(2H)-ylidene]ethyl phosphate + 2 H2O + H(+)
- Probable tRNA sulfurtransferase (EC 2.8.1.4), 163 proteins: [ThiI sulfur-carrier protein]-S-sulfanyl-L-cysteine + a uridine in tRNA + 2 reduced [2Fe-2S]-[ferredoxin] + ATP + H(+) = [ThiI sulfur-carrier protein]-L-cysteine + a 4-thiouridine in tRNA + 2 oxidized [2Fe-2S]-[ferredoxin] + AMP + diphosphate; [ThiS sulfur-carrier protein]-C-terminal Gly-Gly-AMP + S-sulfanyl-L-cysteinyl-[cysteine desulfurase] + AH2 = [ThiS sulfur-carrier protein]-C-terminal-Gly-aminoethanethioate + L-cysteinyl-[cysteine desulfurase] + A + AMP + 2 H(+)
- tRNA sulfurtransferase (EC 2.8.1.4), 124 proteins: [ThiI sulfur-carrier protein]-S-sulfanyl-L-cysteine + a uridine in tRNA + 2 reduced [2Fe-2S]-[ferredoxin] + ATP + H(+) = [ThiI sulfur-carrier protein]-L-cysteine + a 4-thiouridine in tRNA + 2 oxidized [2Fe-2S]-[ferredoxin] + AMP + diphosphate; [ThiS sulfur-carrier protein]-C-terminal Gly-Gly-AMP + S-sulfanyl-L-cysteinyl-[cysteine desulfurase] + AH2 = [ThiS sulfur-carrier protein]-C-terminal-Gly-aminoethanethioate + L-cysteinyl-[cysteine desulfurase] + A + AMP + 2 H(+)
- Thiamine thiazole synthase (EC 2.4.2.59), 39 proteins: hydrogen sulfide + glycine + NAD(+) = ADP-5-ethyl-4-methylthiazole-2-carboxylate + nicotinamide + 3 H2O + H(+)
- Aminopyrimidine aminohydrolase (EC 3.5.99.2), 17 proteins: 4-amino-5-aminomethyl-2-methylpyrimidine + H2O = 4-amino-5-hydroxymethyl-2-methylpyrimidine + NH4(+); thiamine + H2O = 5-(2-hydroxyethyl)-4-methylthiazole + 4-amino-5-hydroxymethyl-2-methylpyrimidine + H(+)
- Thiamine thiazole synthase (EC 2.4.2.60), 7 proteins: [ADP-thiazole synthase]-L-cysteine + glycine + NAD(+) = [ADP-thiazole synthase]-dehydroalanine + ADP-5-ethyl-4-methylthiazole-2-carboxylate + nicotinamide + 3 H2O + 2 H(+)
- Phosphomethylpyrimidine synthase 1 (EC 4.1.99.17), 7 proteins: 5-amino-1-(5-phospho-beta-D-ribosyl)imidazole + S-adenosyl-L-methionine = 4-amino-2-methyl-5-(phosphooxymethyl)pyrimidine + CO + 5'-deoxyadenosine + formate + L-methionine + 3 H(+)
- Phosphomethylpyrimidine synthase 2 (EC 4.1.99.17), 7 proteins: 5-amino-1-(5-phospho-beta-D-ribosyl)imidazole + S-adenosyl-L-methionine = 4-amino-2-methyl-5-(phosphooxymethyl)pyrimidine + CO + 5'-deoxyadenosine + formate + L-methionine + 3 H(+)
- 4-amino-5-hydroxymethyl-2-methylpyrimidine phosphate synthase (EC 2.-.-.-), 6 proteins: N(6)-(pyridoxal phosphate)-L-lysyl-[4-amino-5-hydroxymethyl-2-methylpyrimidine phosphate synthase] + L-histidyl-[4-amino-5-hydroxymethyl-2-methylpyrimidine phosphate synthase] + 2 Fe(3+) + 4 H2O = L-lysyl-[4-amino-5-hydroxymethyl-2-methylpyrimidine phosphate synthase] + (2S)-2-amino-5-hydroxy-4-oxopentanoyl-[4-amino-5-hydroxymethyl-2-methylpyrimidine phosphate synthase] + 4-amino-2-methyl-5-(phosphooxymethyl)pyrimidine + 3-oxopropanoate + 2 Fe(2+) + 2 H(+)
- Glycine oxidase (EC 1.4.3.19), 5 proteins: glycine + O2 + H2O = glyoxylate + H2O2 + NH4(+); sarcosine + O2 + H2O = methylamine + glyoxylate + H2O2
- Sulfur carrier protein ThiS, 3 proteins
- Bifunctional protein ThiO/ThiG (EC 1.4.3.19, 2.8.1.10), 3 proteins: glycine + O2 + H2O = glyoxylate + H2O2 + NH4(+); [ThiS sulfur-carrier protein]-C-terminal-Gly-aminoethanethioate + 2-iminoacetate + 1-deoxy-D-xylulose 5-phosphate = [ThiS sulfur-carrier protein]-C-terminal Gly-Gly + 2-[(2R,5Z)-2-carboxy-4-methylthiazol-5(2H)-ylidene]ethyl phosphate + 2 H2O + H(+)
- Sulfur carrier protein ThiS adenylyltransferase (EC 2.7.7.73), 2 proteins: [ThiS sulfur-carrier protein]-C-terminal Gly-Gly + ATP + H(+) = [ThiS sulfur-carrier protein]-C-terminal Gly-Gly-AMP + diphosphate
- N-formyl-4-amino-5-aminomethyl-2-methylpyrimidine deformylase (EC 3.5.1.-), 2 proteins: N-formyl-4-amino-5-aminomethyl-2-methylpyrimidine + H2O = 4-amino-5-aminomethyl-2-methylpyrimidine + formate
- 2-iminoacetate synthase (EC 4.1.99.19), 2 proteins: L-tyrosine + S-adenosyl-L-methionine + NADPH = 2-iminoacetate + 4-methylphenol + 5'-deoxyadenosine + L-methionine + NADP(+)
- Thiazole tautomerase (EC 5.3.99.10), 1 protein: 2-[(2R,5Z)-2-carboxy-4-methylthiazol-5(2H)-ylidene]ethyl phosphate = 2-(2-carboxy-4-methylthiazol-5-yl)ethyl phosphate
- Formylaminopyrimidine transport permease protein ThiX, 1 protein
- Formylaminopyrimidine-binding protein, 1 protein
- Formylaminopyrimidine import ATP-binding protein ThiZ (EC 7.6.2.-), 1 protein
- Hydroxylmethylpyrimidine kinase (EC 2.7.1.49), 1 protein: 4-amino-5-hydroxymethyl-2-methylpyrimidine + ATP = 4-amino-2-methyl-5-(phosphooxymethyl)pyrimidine + ADP + H(+)
- Bifunctional TENA2 protein (EC 3.5.1.-, 3.5.99.2), 1 protein: 4-amino-5-aminomethyl-2-methylpyrimidine + H2O = 4-amino-5-hydroxymethyl-2-methylpyrimidine + NH4(+); thiamine + H2O = 5-(2-hydroxyethyl)-4-methylthiazole + 4-amino-5-hydroxymethyl-2-methylpyrimidine + H(+)
- Bifunctional TENA-E protein (EC 3.5.1.-, 3.5.99.2), 1 protein: 4-amino-5-aminomethyl-2-methylpyrimidine + H2O = 4-amino-5-hydroxymethyl-2-methylpyrimidine + NH4(+); N-formyl-4-amino-5-aminomethyl-2-methylpyrimidine + H2O = 4-amino-5-aminomethyl-2-methylpyrimidine + formate
- Phosphomethylpyrimidine synthase, chloroplastic (EC 4.1.99.17), 1 protein: 5-amino-1-(5-phospho-beta-D-ribosyl)imidazole + S-adenosyl-L-methionine = 4-amino-2-methyl-5-(phosphooxymethyl)pyrimidine + CO + 5'-deoxyadenosine + formate + L-methionine + 3 H(+)
- Probable bifunctional TENA-E protein (EC 3.5.1.-, 3.5.99.2), 1 protein: 4-amino-5-aminomethyl-2-methylpyrimidine + H2O = 4-amino-5-hydroxymethyl-2-methylpyrimidine + NH4(+); N-formyl-4-amino-5-aminomethyl-2-methylpyrimidine + H2O = 4-amino-5-aminomethyl-2-methylpyrimidine + formate
- 4-amino-5-hydroxymethyl-2-methylpyrimidine phosphate synthase THI11 (EC 2.-.-.-), 1 protein: N(6)-(pyridoxal phosphate)-L-lysyl-[4-amino-5-hydroxymethyl-2-methylpyrimidine phosphate synthase] + L-histidyl-[4-amino-5-hydroxymethyl-2-methylpyrimidine phosphate synthase] + 2 Fe(3+) + 4 H2O = L-lysyl-[4-amino-5-hydroxymethyl-2-methylpyrimidine phosphate synthase] + (2S)-2-amino-5-hydroxy-4-oxopentanoyl-[4-amino-5-hydroxymethyl-2-methylpyrimidine phosphate synthase] + 4-amino-2-methyl-5-(phosphooxymethyl)pyrimidine + 3-oxopropanoate + 2 Fe(2+) + 2 H(+)
- 4-amino-5-hydroxymethyl-2-methylpyrimidine phosphate synthase THI12 (EC 2.-.-.-), 1 protein: N(6)-(pyridoxal phosphate)-L-lysyl-[4-amino-5-hydroxymethyl-2-methylpyrimidine phosphate synthase] + L-histidyl-[4-amino-5-hydroxymethyl-2-methylpyrimidine phosphate synthase] + 2 Fe(3+) + 4 H2O = L-lysyl-[4-amino-5-hydroxymethyl-2-methylpyrimidine phosphate synthase] + (2S)-2-amino-5-hydroxy-4-oxopentanoyl-[4-amino-5-hydroxymethyl-2-methylpyrimidine phosphate synthase] + 4-amino-2-methyl-5-(phosphooxymethyl)pyrimidine + 3-oxopropanoate + 2 Fe(2+) + 2 H(+)
- 4-amino-5-hydroxymethyl-2-methylpyrimidine phosphate synthase THI13 (EC 2.-.-.-), 1 protein: N(6)-(pyridoxal phosphate)-L-lysyl-[4-amino-5-hydroxymethyl-2-methylpyrimidine phosphate synthase] + L-histidyl-[4-amino-5-hydroxymethyl-2-methylpyrimidine phosphate synthase] + 2 Fe(3+) + 4 H2O = L-lysyl-[4-amino-5-hydroxymethyl-2-methylpyrimidine phosphate synthase] + (2S)-2-amino-5-hydroxy-4-oxopentanoyl-[4-amino-5-hydroxymethyl-2-methylpyrimidine phosphate synthase] + 4-amino-2-methyl-5-(phosphooxymethyl)pyrimidine + 3-oxopropanoate + 2 Fe(2+) + 2 H(+)
- 4-amino-5-hydroxymethyl-2-methylpyrimidine phosphate synthase THI5 (EC 2.-.-.-), 1 protein: N(6)-(pyridoxal phosphate)-L-lysyl-[4-amino-5-hydroxymethyl-2-methylpyrimidine phosphate synthase] + L-histidyl-[4-amino-5-hydroxymethyl-2-methylpyrimidine phosphate synthase] + 2 Fe(3+) + 4 H2O = L-lysyl-[4-amino-5-hydroxymethyl-2-methylpyrimidine phosphate synthase] + (2S)-2-amino-5-hydroxy-4-oxopentanoyl-[4-amino-5-hydroxymethyl-2-methylpyrimidine phosphate synthase] + 4-amino-2-methyl-5-(phosphooxymethyl)pyrimidine + 3-oxopropanoate + 2 Fe(2+) + 2 H(+)
- Thiazole synthase 1 (EC 2.8.1.10), 1 protein: [ThiS sulfur-carrier protein]-C-terminal-Gly-aminoethanethioate + 2-iminoacetate + 1-deoxy-D-xylulose 5-phosphate = [ThiS sulfur-carrier protein]-C-terminal Gly-Gly + 2-[(2R,5Z)-2-carboxy-4-methylthiazol-5(2H)-ylidene]ethyl phosphate + 2 H2O + H(+)
- Thiazole synthase 2 (EC 2.8.1.10), 1 protein: [ThiS sulfur-carrier protein]-C-terminal-Gly-aminoethanethioate + 2-iminoacetate + 1-deoxy-D-xylulose 5-phosphate = [ThiS sulfur-carrier protein]-C-terminal Gly-Gly + 2-[(2R,5Z)-2-carboxy-4-methylthiazol-5(2H)-ylidene]ethyl phosphate + 2 H2O + H(+)
- Putative thiamine biosynthesis oxidoreductase ThiO, 1 protein
- Sulfur carrier protein adenylyltransferase (EC 2.7.7.80, 2.7.7.73, 2.7.7.-), 1 protein: [molybdopterin-synthase sulfur-carrier protein]-C-terminal Gly-Gly + ATP + H(+) = [molybdopterin-synthase sulfur-carrier protein]-C-terminal Gly-Gly-AMP + diphosphate; [ThiS sulfur-carrier protein]-C-terminal Gly-Gly + ATP + H(+) = [ThiS sulfur-carrier protein]-C-terminal Gly-Gly-AMP + diphosphate; [TtuB sulfur-carrier protein]-C-terminal Gly-Gly + ATP + H(+) = [TtuB sulfur-carrier protein]-C-terminal Gly-Gly-AMP + diphosphate

Sub-pathway: 4-amino-2-methyl-5-diphosphomethylpyrimidine from 5-amino-1-(5-phospho-D-ribosyl)imidazole
Members:
- Bifunctional thiamine biosynthesis protein ThiDN (EC 2.7.1.49, 2.7.4.7, 2.5.1.3), 2 proteins: 4-amino-5-hydroxymethyl-2-methylpyrimidine + ATP = 4-amino-2-methyl-5-(phosphooxymethyl)pyrimidine + ADP + H(+); 4-amino-2-methyl-5-(phosphooxymethyl)pyrimidine + ATP = 4-amino-2-methyl-5-(diphosphooxymethyl)pyrimidine + ADP; 2-[(2R,5Z)-2-carboxy-4-methylthiazol-5(2H)-ylidene]ethyl phosphate + 4-amino-2-methyl-5-(diphosphooxymethyl)pyrimidine + 2 H(+) = thiamine phosphate + CO2 + diphosphate; 2-(2-carboxy-4-methylthiazol-5-yl)ethyl phosphate + 4-amino-2-methyl-5-(diphosphooxymethyl)pyrimidine + 2 H(+) = thiamine phosphate + CO2 + diphosphate; 4-methyl-5-(2-phosphooxyethyl)-thiazole + 4-amino-2-methyl-5-(diphosphooxymethyl)pyrimidine + H(+) = thiamine phosphate + diphosphate
Step 2 of 3:
- Hydroxymethylpyrimidine/phosphomethylpyrimidine kinase (EC 2.7.1.49, 2.7.4.7), 19 proteins: 4-amino-5-hydroxymethyl-2-methylpyrimidine + ATP = 4-amino-2-methyl-5-(phosphooxymethyl)pyrimidine + ADP + H(+); 4-amino-2-methyl-5-(phosphooxymethyl)pyrimidine + ATP = 4-amino-2-methyl-5-(diphosphooxymethyl)pyrimidine + ADP
- Putative hydroxymethylpyrimidine/phosphomethylpyrimidine kinase 1 (EC 2.7.1.49, 2.7.4.7), 1 protein: 4-amino-5-hydroxymethyl-2-methylpyrimidine + ATP = 4-amino-2-methyl-5-(phosphooxymethyl)pyrimidine + ADP + H(+); 4-amino-2-methyl-5-(phosphooxymethyl)pyrimidine + ATP = 4-amino-2-methyl-5-(diphosphooxymethyl)pyrimidine + ADP
- Putative hydroxymethylpyrimidine/phosphomethylpyrimidine kinase 2 (EC 2.7.1.49, 2.7.4.7), 1 protein: 4-amino-5-hydroxymethyl-2-methylpyrimidine + ATP = 4-amino-2-methyl-5-(phosphooxymethyl)pyrimidine + ADP + H(+); 4-amino-2-methyl-5-(phosphooxymethyl)pyrimidine + ATP = 4-amino-2-methyl-5-(diphosphooxymethyl)pyrimidine + ADP
- Putative hydroxymethylpyrimidine/phosphomethylpyrimidine kinase C18B5.05c (EC 2.7.1.49, 2.7.4.7), 1 protein: 4-amino-5-hydroxymethyl-2-methylpyrimidine + ATP = 4-amino-2-methyl-5-(phosphooxymethyl)pyrimidine + ADP + H(+); 4-amino-2-methyl-5-(phosphooxymethyl)pyrimidine + ATP = 4-amino-2-methyl-5-(diphosphooxymethyl)pyrimidine + ADP
- Thiamine biosynthetic bifunctional enzyme TH1, chloroplastic (EC 2.5.1.3, 2.7.1.49), 1 protein: 2-[(2R,5Z)-2-carboxy-4-methylthiazol-5(2H)-ylidene]ethyl phosphate + 4-amino-2-methyl-5-(diphosphooxymethyl)pyrimidine + 2 H(+) = thiamine phosphate + CO2 + diphosphate; 2-(2-carboxy-4-methylthiazol-5-yl)ethyl phosphate + 4-amino-2-methyl-5-(diphosphooxymethyl)pyrimidine + 2 H(+) = thiamine phosphate + CO2 + diphosphate; 4-methyl-5-(2-phosphooxyethyl)-thiazole + 4-amino-2-methyl-5-(diphosphooxymethyl)pyrimidine + H(+) = thiamine phosphate + diphosphate; 4-amino-5-hydroxymethyl-2-methylpyrimidine + ATP = 4-amino-2-methyl-5-(phosphooxymethyl)pyrimidine + ADP + H(+)
- Hydroxymethylpyrimidine/phosphomethylpyrimidine kinase THI20 (EC 2.7.1.49, 2.7.4.7, 3.5.99.2), 1 protein: 4-amino-5-hydroxymethyl-2-methylpyrimidine + ATP = 4-amino-2-methyl-5-(phosphooxymethyl)pyrimidine + ADP + H(+); 4-amino-2-methyl-5-(phosphooxymethyl)pyrimidine + ATP = 4-amino-2-methyl-5-(diphosphooxymethyl)pyrimidine + ADP; thiamine + H2O = 5-(2-hydroxyethyl)-4-methylthiazole + 4-amino-5-hydroxymethyl-2-methylpyrimidine + H(+)
- Hydroxymethylpyrimidine/phosphomethylpyrimidine kinase THI21 (EC 2.7.1.49, 2.7.4.7), 1 protein: 4-amino-5-hydroxymethyl-2-methylpyrimidine + ATP = 4-amino-2-methyl-5-(phosphooxymethyl)pyrimidine + ADP + H(+); 4-amino-2-methyl-5-(phosphooxymethyl)pyrimidine + ATP = 4-amino-2-methyl-5-(diphosphooxymethyl)pyrimidine + ADP
- Probable thiamine biosynthetic bifunctional enzyme, chloroplastic (EC 2.5.1.3, 2.7.1.49), 1 protein: 2-[(2R,5Z)-2-carboxy-4-methylthiazol-5(2H)-ylidene]ethyl phosphate + 4-amino-2-methyl-5-(diphosphooxymethyl)pyrimidine + 2 H(+) = thiamine phosphate + CO2 + diphosphate; 2-(2-carboxy-4-methylthiazol-5-yl)ethyl phosphate + 4-amino-2-methyl-5-(diphosphooxymethyl)pyrimidine + 2 H(+) = thiamine phosphate + CO2 + diphosphate; 4-methyl-5-(2-phosphooxyethyl)-thiazole + 4-amino-2-methyl-5-(diphosphooxymethyl)pyrimidine + H(+) = thiamine phosphate + diphosphate; 4-amino-5-hydroxymethyl-2-methylpyrimidine + ATP = 4-amino-2-methyl-5-(phosphooxymethyl)pyrimidine + ADP + H(+)
- Thiamine biosynthetic bifunctional enzyme BTH1, chloroplastic (EC 2.5.1.3, 2.7.1.49), 1 protein: 2-[(2R,5Z)-2-carboxy-4-methylthiazol-5(2H)-ylidene]ethyl phosphate + 4-amino-2-methyl-5-(diphosphooxymethyl)pyrimidine + 2 H(+) = thiamine phosphate + CO2 + diphosphate; 2-(2-carboxy-4-methylthiazol-5-yl)ethyl phosphate + 4-amino-2-methyl-5-(diphosphooxymethyl)pyrimidine + 2 H(+) = thiamine phosphate + CO2 + diphosphate; 4-methyl-5-(2-phosphooxyethyl)-thiazole + 4-amino-2-methyl-5-(diphosphooxymethyl)pyrimidine + H(+) = thiamine phosphate + diphosphate; 4-amino-5-hydroxymethyl-2-methylpyrimidine + ATP = 4-amino-2-methyl-5-(phosphooxymethyl)pyrimidine + ADP + H(+)
Step 3 of 3:
- Hydroxymethylpyrimidine/phosphomethylpyrimidine kinase (EC 2.7.1.49, 2.7.4.7), 19 proteins: 4-amino-5-hydroxymethyl-2-methylpyrimidine + ATP = 4-amino-2-methyl-5-(phosphooxymethyl)pyrimidine + ADP + H(+); 4-amino-2-methyl-5-(phosphooxymethyl)pyrimidine + ATP = 4-amino-2-methyl-5-(diphosphooxymethyl)pyrimidine + ADP
- Thiamine biosynthesis multifunctional protein ThiED (EC 2.5.1.3, 2.7.1.49, 2.7.4.7), 2 proteins: 2-[(2R,5Z)-2-carboxy-4-methylthiazol-5(2H)-ylidene]ethyl phosphate + 4-amino-2-methyl-5-(diphosphooxymethyl)pyrimidine + 2 H(+) = thiamine phosphate + CO2 + diphosphate; 2-(2-carboxy-4-methylthiazol-5-yl)ethyl phosphate + 4-amino-2-methyl-5-(diphosphooxymethyl)pyrimidine + 2 H(+) = thiamine phosphate + CO2 + diphosphate; 4-methyl-5-(2-phosphooxyethyl)-thiazole + 4-amino-2-methyl-5-(diphosphooxymethyl)pyrimidine + H(+) = thiamine phosphate + diphosphate; 4-amino-5-hydroxymethyl-2-methylpyrimidine + ATP = 4-amino-2-methyl-5-(phosphooxymethyl)pyrimidine + ADP + H(+); 4-amino-2-methyl-5-(phosphooxymethyl)pyrimidine + ATP = 4-amino-2-methyl-5-(diphosphooxymethyl)pyrimidine + ADP
- Putative hydroxymethylpyrimidine/phosphomethylpyrimidine kinase 1 (EC 2.7.1.49, 2.7.4.7), 1 protein: 4-amino-5-hydroxymethyl-2-methylpyrimidine + ATP = 4-amino-2-methyl-5-(phosphooxymethyl)pyrimidine + ADP + H(+); 4-amino-2-methyl-5-(phosphooxymethyl)pyrimidine + ATP = 4-amino-2-methyl-5-(diphosphooxymethyl)pyrimidine + ADP
- Putative hydroxymethylpyrimidine/phosphomethylpyrimidine kinase 2 (EC 2.7.1.49, 2.7.4.7), 1 protein: 4-amino-5-hydroxymethyl-2-methylpyrimidine + ATP = 4-amino-2-methyl-5-(phosphooxymethyl)pyrimidine + ADP + H(+); 4-amino-2-methyl-5-(phosphooxymethyl)pyrimidine + ATP = 4-amino-2-methyl-5-(diphosphooxymethyl)pyrimidine + ADP
- Putative hydroxymethylpyrimidine/phosphomethylpyrimidine kinase C18B5.05c (EC 2.7.1.49, 2.7.4.7), 1 protein: 4-amino-5-hydroxymethyl-2-methylpyrimidine + ATP = 4-amino-2-methyl-5-(phosphooxymethyl)pyrimidine + ADP + H(+); 4-amino-2-methyl-5-(phosphooxymethyl)pyrimidine + ATP = 4-amino-2-methyl-5-(diphosphooxymethyl)pyrimidine + ADP
- Hydroxymethylpyrimidine/phosphomethylpyrimidine kinase THI20 (EC 2.7.1.49, 2.7.4.7, 3.5.99.2), 1 protein: 4-amino-5-hydroxymethyl-2-methylpyrimidine + ATP = 4-amino-2-methyl-5-(phosphooxymethyl)pyrimidine + ADP + H(+); 4-amino-2-methyl-5-(phosphooxymethyl)pyrimidine + ATP = 4-amino-2-methyl-5-(diphosphooxymethyl)pyrimidine + ADP; thiamine + H2O = 5-(2-hydroxyethyl)-4-methylthiazole + 4-amino-5-hydroxymethyl-2-methylpyrimidine + H(+)
- Hydroxymethylpyrimidine/phosphomethylpyrimidine kinase THI21 (EC 2.7.1.49, 2.7.4.7), 1 protein: 4-amino-5-hydroxymethyl-2-methylpyrimidine + ATP = 4-amino-2-methyl-5-(phosphooxymethyl)pyrimidine + ADP + H(+); 4-amino-2-methyl-5-(phosphooxymethyl)pyrimidine + ATP = 4-amino-2-methyl-5-(diphosphooxymethyl)pyrimidine + ADP
- Thiamine biosynthesis bifunctional protein ThiED (EC 2.5.1.3, 2.7.1.49, 2.7.4.7), 1 protein: 2-[(2R,5Z)-2-carboxy-4-methylthiazol-5(2H)-ylidene]ethyl phosphate + 4-amino-2-methyl-5-(diphosphooxymethyl)pyrimidine + 2 H(+) = thiamine phosphate + CO2 + diphosphate; 2-(2-carboxy-4-methylthiazol-5-yl)ethyl phosphate + 4-amino-2-methyl-5-(diphosphooxymethyl)pyrimidine + 2 H(+) = thiamine phosphate + CO2 + diphosphate; 4-methyl-5-(2-phosphooxyethyl)-thiazole + 4-amino-2-methyl-5-(diphosphooxymethyl)pyrimidine + H(+) = thiamine phosphate + diphosphate; 4-amino-5-hydroxymethyl-2-methylpyrimidine + ATP = 4-amino-2-methyl-5-(phosphooxymethyl)pyrimidine + ADP + H(+); 4-amino-2-methyl-5-(phosphooxymethyl)pyrimidine + ATP = 4-amino-2-methyl-5-(diphosphooxymethyl)pyrimidine + ADP

Sub-pathway: 4-methyl-5-(2-phosphoethyl)-thiazole from 5-(2-hydroxyethyl)-4-methylthiazole
Step 1 of 1:
- Hydroxyethylthiazole kinase (EC 2.7.1.50), 274 proteins: 5-(2-hydroxyethyl)-4-methylthiazole + ATP = 4-methyl-5-(2-phosphooxyethyl)-thiazole + ADP + H(+)
- Hydroxyethylthiazole kinase 1 (EC 2.7.1.50), 21 proteins: 5-(2-hydroxyethyl)-4-methylthiazole + ATP = 4-methyl-5-(2-phosphooxyethyl)-thiazole + ADP + H(+)
- Hydroxyethylthiazole kinase 2 (EC 2.7.1.50), 21 proteins: 5-(2-hydroxyethyl)-4-methylthiazole + ATP = 4-methyl-5-(2-phosphooxyethyl)-thiazole + ADP + H(+)
- Probable thiamine biosynthetic bifunctional enzyme (EC 2.5.1.3, 2.7.1.50), 1 protein: 2-[(2R,5Z)-2-carboxy-4-methylthiazol-5(2H)-ylidene]ethyl phosphate + 4-amino-2-methyl-5-(diphosphooxymethyl)pyrimidine + 2 H(+) = thiamine phosphate + CO2 + diphosphate; 2-(2-carboxy-4-methylthiazol-5-yl)ethyl phosphate + 4-amino-2-methyl-5-(diphosphooxymethyl)pyrimidine + 2 H(+) = thiamine phosphate + CO2 + diphosphate; 4-methyl-5-(2-phosphooxyethyl)-thiazole + 4-amino-2-methyl-5-(diphosphooxymethyl)pyrimidine + H(+) = thiamine phosphate + diphosphate; 5-(2-hydroxyethyl)-4-methylthiazole + ATP = 4-methyl-5-(2-phosphooxyethyl)-thiazole + ADP + H(+)
- Thiamine biosynthetic bifunctional enzyme (EC 2.5.1.3, 2.7.1.50), 1 protein: 2-[(2R,5Z)-2-carboxy-4-methylthiazol-5(2H)-ylidene]ethyl phosphate + 4-amino-2-methyl-5-(diphosphooxymethyl)pyrimidine + 2 H(+) = thiamine phosphate + CO2 + diphosphate; 2-(2-carboxy-4-methylthiazol-5-yl)ethyl phosphate + 4-amino-2-methyl-5-(diphosphooxymethyl)pyrimidine + 2 H(+) = thiamine phosphate + CO2 + diphosphate; 4-methyl-5-(2-phosphooxyethyl)-thiazole + 4-amino-2-methyl-5-(diphosphooxymethyl)pyrimidine + H(+) = thiamine phosphate + diphosphate; 5-(2-hydroxyethyl)-4-methylthiazole + ATP = 4-methyl-5-(2-phosphooxyethyl)-thiazole + ADP + H(+)
- Probable hydroxyethylthiazole kinase (EC 2.7.1.50), 1 protein: 5-(2-hydroxyethyl)-4-methylthiazole + ATP = 4-methyl-5-(2-phosphooxyethyl)-thiazole + ADP + H(+)
- Thiamine biosynthesis bifunctional protein ThiM/ThiE (EC 2.7.1.50, 2.5.1.3), 1 protein: 5-(2-hydroxyethyl)-4-methylthiazole + ATP = 4-methyl-5-(2-phosphooxyethyl)-thiazole + ADP + H(+); 2-[(2R,5Z)-2-carboxy-4-methylthiazol-5(2H)-ylidene]ethyl phosphate + 4-amino-2-methyl-5-(diphosphooxymethyl)pyrimidine + 2 H(+) = thiamine phosphate + CO2 + diphosphate; 2-(2-carboxy-4-methylthiazol-5-yl)ethyl phosphate + 4-amino-2-methyl-5-(diphosphooxymethyl)pyrimidine + 2 H(+) = thiamine phosphate + CO2 + diphosphate; 4-methyl-5-(2-phosphooxyethyl)-thiazole + 4-amino-2-methyl-5-(diphosphooxymethyl)pyrimidine + H(+) = thiamine phosphate + diphosphate

Sub-pathway: thiamine diphosphate from thiamine
Step 1 of 1:
- Thiamine pyrophosphokinase 1 (EC 2.7.6.-), 3 proteins: thiamine + UTP = thiamine diphosphate + UMP + H(+)
- Thiamine pyrophosphokinase (EC 2.7.6.2), 2 proteins: thiamine + ATP = thiamine diphosphate + AMP + H(+)
- Thiamine pyrophosphokinase 1 (EC 2.7.6.2), 2 proteins: thiamine + ATP = thiamine diphosphate + AMP + H(+)
- Thiamine pyrophosphokinase 2 (EC 2.7.6.2), 2 proteins: thiamine + ATP = thiamine diphosphate + AMP + H(+)
- Thiamin pyrophosphokinase 1 (EC 2.7.6.2), 1 protein: thiamine + ATP = thiamine diphosphate + AMP + H(+)
- Thiamine pyrophosphokinase 3 (EC 2.7.6.2), 1 protein: thiamine + ATP = thiamine diphosphate + AMP + H(+)

Sub-pathway: thiamine phosphate from 4-amino-2-methyl-5-diphosphomethylpyrimidine and 4-methyl-5-(2-phosphoethyl)-thiazole
Step 1 of 1:
- Thiamine-phosphate synthase (EC 2.5.1.3), 326 proteins: 2-[(2R,5Z)-2-carboxy-4-methylthiazol-5(2H)-ylidene]ethyl phosphate + 4-amino-2-methyl-5-(diphosphooxymethyl)pyrimidine + 2 H(+) = thiamine phosphate + CO2 + diphosphate; 2-(2-carboxy-4-methylthiazol-5-yl)ethyl phosphate + 4-amino-2-methyl-5-(diphosphooxymethyl)pyrimidine + 2 H(+) = thiamine phosphate + CO2 + diphosphate; 4-methyl-5-(2-phosphooxyethyl)-thiazole + 4-amino-2-methyl-5-(diphosphooxymethyl)pyrimidine + H(+) = thiamine phosphate + diphosphate
- Thiamine-phosphate synthase 1 (EC 2.5.1.3), 3 proteins: 2-[(2R,5Z)-2-carboxy-4-methylthiazol-5(2H)-ylidene]ethyl phosphate + 4-amino-2-methyl-5-(diphosphooxymethyl)pyrimidine + 2 H(+) = thiamine phosphate + CO2 + diphosphate; 2-(2-carboxy-4-methylthiazol-5-yl)ethyl phosphate + 4-amino-2-methyl-5-(diphosphooxymethyl)pyrimidine + 2 H(+) = thiamine phosphate + CO2 + diphosphate; 4-methyl-5-(2-phosphooxyethyl)-thiazole + 4-amino-2-methyl-5-(diphosphooxymethyl)pyrimidine + H(+) = thiamine phosphate + diphosphate
- Bifunctional thiamine biosynthesis protein ThiDN (EC 2.7.1.49, 2.7.4.7, 2.5.1.3), 2 proteins: 4-amino-5-hydroxymethyl-2-methylpyrimidine + ATP = 4-amino-2-methyl-5-(phosphooxymethyl)pyrimidine + ADP + H(+); 4-amino-2-methyl-5-(phosphooxymethyl)pyrimidine + ATP = 4-amino-2-methyl-5-(diphosphooxymethyl)pyrimidine + ADP; 2-[(2R,5Z)-2-carboxy-4-methylthiazol-5(2H)-ylidene]ethyl phosphate + 4-amino-2-methyl-5-(diphosphooxymethyl)pyrimidine + 2 H(+) = thiamine phosphate + CO2 + diphosphate; 2-(2-carboxy-4-methylthiazol-5-yl)ethyl phosphate + 4-amino-2-methyl-5-(diphosphooxymethyl)pyrimidine + 2 H(+) = thiamine phosphate + CO2 + diphosphate; 4-methyl-5-(2-phosphooxyethyl)-thiazole + 4-amino-2-methyl-5-(diphosphooxymethyl)pyrimidine + H(+) = thiamine phosphate + diphosphate
- Thiamine biosynthesis multifunctional protein ThiED (EC 2.5.1.3, 2.7.1.49, 2.7.4.7), 2 proteins: 2-[(2R,5Z)-2-carboxy-4-methylthiazol-5(2H)-ylidene]ethyl phosphate + 4-amino-2-methyl-5-(diphosphooxymethyl)pyrimidine + 2 H(+) = thiamine phosphate + CO2 + diphosphate; 2-(2-carboxy-4-methylthiazol-5-yl)ethyl phosphate + 4-amino-2-methyl-5-(diphosphooxymethyl)pyrimidine + 2 H(+) = thiamine phosphate + CO2 + diphosphate; 4-methyl-5-(2-phosphooxyethyl)-thiazole + 4-amino-2-methyl-5-(diphosphooxymethyl)pyrimidine + H(+) = thiamine phosphate + diphosphate; 4-amino-5-hydroxymethyl-2-methylpyrimidine + ATP = 4-amino-2-methyl-5-(phosphooxymethyl)pyrimidine + ADP + H(+); 4-amino-2-methyl-5-(phosphooxymethyl)pyrimidine + ATP = 4-amino-2-methyl-5-(diphosphooxymethyl)pyrimidine + ADP
- Thiamine-phosphate synthase 2 (EC 2.5.1.3), 2 proteins: 2-[(2R,5Z)-2-carboxy-4-methylthiazol-5(2H)-ylidene]ethyl phosphate + 4-amino-2-methyl-5-(diphosphooxymethyl)pyrimidine + 2 H(+) = thiamine phosphate + CO2 + diphosphate; 2-(2-carboxy-4-methylthiazol-5-yl)ethyl phosphate + 4-amino-2-methyl-5-(diphosphooxymethyl)pyrimidine + 2 H(+) = thiamine phosphate + CO2 + diphosphate; 4-methyl-5-(2-phosphooxyethyl)-thiazole + 4-amino-2-methyl-5-(diphosphooxymethyl)pyrimidine + H(+) = thiamine phosphate + diphosphate
- Probable thiamine biosynthetic bifunctional enzyme (EC 2.5.1.3, 2.7.1.50), 1 protein: 2-[(2R,5Z)-2-carboxy-4-methylthiazol-5(2H)-ylidene]ethyl phosphate + 4-amino-2-methyl-5-(diphosphooxymethyl)pyrimidine + 2 H(+) = thiamine phosphate + CO2 + diphosphate; 2-(2-carboxy-4-methylthiazol-5-yl)ethyl phosphate + 4-amino-2-methyl-5-(diphosphooxymethyl)pyrimidine + 2 H(+) = thiamine phosphate + CO2 + diphosphate; 4-methyl-5-(2-phosphooxyethyl)-thiazole + 4-amino-2-methyl-5-(diphosphooxymethyl)pyrimidine + H(+) = thiamine phosphate + diphosphate; 5-(2-hydroxyethyl)-4-methylthiazole + ATP = 4-methyl-5-(2-phosphooxyethyl)-thiazole + ADP + H(+)
- Thiamine biosynthetic bifunctional enzyme TH1, chloroplastic (EC 2.5.1.3, 2.7.1.49), 1 protein: 2-[(2R,5Z)-2-carboxy-4-methylthiazol-5(2H)-ylidene]ethyl phosphate + 4-amino-2-methyl-5-(diphosphooxymethyl)pyrimidine + 2 H(+) = thiamine phosphate + CO2 + diphosphate; 2-(2-carboxy-4-methylthiazol-5-yl)ethyl phosphate + 4-amino-2-methyl-5-(diphosphooxymethyl)pyrimidine + 2 H(+) = thiamine phosphate + CO2 + diphosphate; 4-methyl-5-(2-phosphooxyethyl)-thiazole + 4-amino-2-methyl-5-(diphosphooxymethyl)pyrimidine + H(+) = thiamine phosphate + diphosphate; 4-amino-5-hydroxymethyl-2-methylpyrimidine + ATP = 4-amino-2-methyl-5-(phosphooxymethyl)pyrimidine + ADP + H(+)
- Thiamine biosynthetic bifunctional enzyme (EC 2.5.1.3, 2.7.1.50), 1 protein: 2-[(2R,5Z)-2-carboxy-4-methylthiazol-5(2H)-ylidene]ethyl phosphate + 4-amino-2-methyl-5-(diphosphooxymethyl)pyrimidine + 2 H(+) = thiamine phosphate + CO2 + diphosphate; 2-(2-carboxy-4-methylthiazol-5-yl)ethyl phosphate + 4-amino-2-methyl-5-(diphosphooxymethyl)pyrimidine + 2 H(+) = thiamine phosphate + CO2 + diphosphate; 4-methyl-5-(2-phosphooxyethyl)-thiazole + 4-amino-2-methyl-5-(diphosphooxymethyl)pyrimidine + H(+) = thiamine phosphate + diphosphate; 5-(2-hydroxyethyl)-4-methylthiazole + ATP = 4-methyl-5-(2-phosphooxyethyl)-thiazole + ADP + H(+)
- Thiamine-phosphate synthase ThiN (EC 2.5.1.3), 1 protein: 2-[(2R,5Z)-2-carboxy-4-methylthiazol-5(2H)-ylidene]ethyl phosphate + 4-amino-2-methyl-5-(diphosphooxymethyl)pyrimidine + 2 H(+) = thiamine phosphate + CO2 + diphosphate; 2-(2-carboxy-4-methylthiazol-5-yl)ethyl phosphate + 4-amino-2-methyl-5-(diphosphooxymethyl)pyrimidine + 2 H(+) = thiamine phosphate + CO2 + diphosphate; 4-methyl-5-(2-phosphooxyethyl)-thiazole + 4-amino-2-methyl-5-(diphosphooxymethyl)pyrimidine + H(+) = thiamine phosphate + diphosphate
- Putative thiamine-phosphate synthase 2 (EC 2.5.1.3), 1 protein: 2-[(2R,5Z)-2-carboxy-4-methylthiazol-5(2H)-ylidene]ethyl phosphate + 4-amino-2-methyl-5-(diphosphooxymethyl)pyrimidine + 2 H(+) = thiamine phosphate + CO2 + diphosphate; 2-(2-carboxy-4-methylthiazol-5-yl)ethyl phosphate + 4-amino-2-methyl-5-(diphosphooxymethyl)pyrimidine + 2 H(+) = thiamine phosphate + CO2 + diphosphate; 4-methyl-5-(2-phosphooxyethyl)-thiazole + 4-amino-2-methyl-5-(diphosphooxymethyl)pyrimidine + H(+) = thiamine phosphate + diphosphate
- Thiamine biosynthesis bifunctional protein ThiEC (EC 2.5.1.3, 4.1.99.17), 1 protein: 2-[(2R,5Z)-2-carboxy-4-methylthiazol-5(2H)-ylidene]ethyl phosphate + 4-amino-2-methyl-5-(diphosphooxymethyl)pyrimidine + 2 H(+) = thiamine phosphate + CO2 + diphosphate; 2-(2-carboxy-4-methylthiazol-5-yl)ethyl phosphate + 4-amino-2-methyl-5-(diphosphooxymethyl)pyrimidine + 2 H(+) = thiamine phosphate + CO2 + diphosphate; 4-methyl-5-(2-phosphooxyethyl)-thiazole + 4-amino-2-methyl-5-(diphosphooxymethyl)pyrimidine + H(+) = thiamine phosphate + diphosphate; 5-amino-1-(5-phospho-beta-D-ribosyl)imidazole + S-adenosyl-L-methionine = 4-amino-2-methyl-5-(phosphooxymethyl)pyrimidine + CO + 5'-deoxyadenosine + formate + L-methionine + 3 H(+)
- Thiamine biosynthesis bifunctional protein ThiED (EC 2.5.1.3, 2.7.1.49, 2.7.4.7), 1 protein: 2-[(2R,5Z)-2-carboxy-4-methylthiazol-5(2H)-ylidene]ethyl phosphate + 4-amino-2-methyl-5-(diphosphooxymethyl)pyrimidine + 2 H(+) = thiamine phosphate + CO2 + diphosphate; 2-(2-carboxy-4-methylthiazol-5-yl)ethyl phosphate + 4-amino-2-methyl-5-(diphosphooxymethyl)pyrimidine + 2 H(+) = thiamine phosphate + CO2 + diphosphate; 4-methyl-5-(2-phosphooxyethyl)-thiazole + 4-amino-2-methyl-5-(diphosphooxymethyl)pyrimidine + H(+) = thiamine phosphate + diphosphate; 4-amino-5-hydroxymethyl-2-methylpyrimidine + ATP = 4-amino-2-methyl-5-(phosphooxymethyl)pyrimidine + ADP + H(+); 4-amino-2-methyl-5-(phosphooxymethyl)pyrimidine + ATP = 4-amino-2-methyl-5-(diphosphooxymethyl)pyrimidine + ADP
- Putative thiamine-phosphate synthase (EC 2.5.1.3), 1 protein: 2-[(2R,5Z)-2-carboxy-4-methylthiazol-5(2H)-ylidene]ethyl phosphate + 4-amino-2-methyl-5-(diphosphooxymethyl)pyrimidine + 2 H(+) = thiamine phosphate + CO2 + diphosphate; 2-(2-carboxy-4-methylthiazol-5-yl)ethyl phosphate + 4-amino-2-methyl-5-(diphosphooxymethyl)pyrimidine + 2 H(+) = thiamine phosphate + CO2 + diphosphate; 4-methyl-5-(2-phosphooxyethyl)-thiazole + 4-amino-2-methyl-5-(diphosphooxymethyl)pyrimidine + H(+) = thiamine phosphate + diphosphate
- Thiamine biosynthesis bifunctional protein ThiM/ThiE (EC 2.7.1.50, 2.5.1.3), 1 protein: 5-(2-hydroxyethyl)-4-methylthiazole + ATP = 4-methyl-5-(2-phosphooxyethyl)-thiazole + ADP + H(+); 2-[(2R,5Z)-2-carboxy-4-methylthiazol-5(2H)-ylidene]ethyl phosphate + 4-amino-2-methyl-5-(diphosphooxymethyl)pyrimidine + 2 H(+) = thiamine phosphate + CO2 + diphosphate; 2-(2-carboxy-4-methylthiazol-5-yl)ethyl phosphate + 4-amino-2-methyl-5-(diphosphooxymethyl)pyrimidine + 2 H(+) = thiamine phosphate + CO2 + diphosphate; 4-methyl-5-(2-phosphooxyethyl)-thiazole + 4-amino-2-methyl-5-(diphosphooxymethyl)pyrimidine + H(+) = thiamine phosphate + diphosphate
- Probable thiamine biosynthetic bifunctional enzyme, chloroplastic (EC 2.5.1.3, 2.7.1.49), 1 protein: 2-[(2R,5Z)-2-carboxy-4-methylthiazol-5(2H)-ylidene]ethyl phosphate + 4-amino-2-methyl-5-(diphosphooxymethyl)pyrimidine + 2 H(+) = thiamine phosphate + CO2 + diphosphate; 2-(2-carboxy-4-methylthiazol-5-yl)ethyl phosphate + 4-amino-2-methyl-5-(diphosphooxymethyl)pyrimidine + 2 H(+) = thiamine phosphate + CO2 + diphosphate; 4-methyl-5-(2-phosphooxyethyl)-thiazole + 4-amino-2-methyl-5-(diphosphooxymethyl)pyrimidine + H(+) = thiamine phosphate + diphosphate; 4-amino-5-hydroxymethyl-2-methylpyrimidine + ATP = 4-amino-2-methyl-5-(phosphooxymethyl)pyrimidine + ADP + H(+)
- Thiamine biosynthetic bifunctional enzyme BTH1, chloroplastic (EC 2.5.1.3, 2.7.1.49), 1 protein: 2-[(2R,5Z)-2-carboxy-4-methylthiazol-5(2H)-ylidene]ethyl phosphate + 4-amino-2-methyl-5-(diphosphooxymethyl)pyrimidine + 2 H(+) = thiamine phosphate + CO2 + diphosphate; 2-(2-carboxy-4-methylthiazol-5-yl)ethyl phosphate + 4-amino-2-methyl-5-(diphosphooxymethyl)pyrimidine + 2 H(+) = thiamine phosphate + CO2 + diphosphate; 4-methyl-5-(2-phosphooxyethyl)-thiazole + 4-amino-2-methyl-5-(diphosphooxymethyl)pyrimidine + H(+) = thiamine phosphate + diphosphate; 4-amino-5-hydroxymethyl-2-methylpyrimidine + ATP = 4-amino-2-methyl-5-(phosphooxymethyl)pyrimidine + ADP + H(+)

Sub-pathway: thiamine phosphate from thiamine
Step 1 of 1:
- Thiamine kinase (EC 2.7.1.89), 36 proteins: thiamine + ATP = thiamine phosphate + ADP + H(+)

Sub-pathway: thiamine diphosphate from thiamine phosphate
Step 1 of 1:
- Thiamine-monophosphate kinase (EC 2.7.4.16), 27 proteins: thiamine phosphate + ATP = thiamine diphosphate + ADP
